A KEGG ortholog group

Functional classification:
KEGG Orthology (KO) > Brite Hierarchies > Protein families: genetic information processing > Ubiquitin system
Ubiquitin system > Ubiquitin ligases (E3) > Multi subunit Ring-finger type E3 > Multi subunit type E3 associated proteins

This ortholog is COMM domain containing 10.
KEGG ortholog K22566
Symbol: COMMD10

Genes in model organisms:
Homo sapiens (human): COMMD10
Mus musculus (house mouse): Commd10
Drosophila melanogaster (fruit fly): Vlet
Rattus norvegicus (rat): Commd10
Danio rerio (zebrafish): commd10

References:
Burstein E et al. COMMD proteins, a novel family of structural and functional homologs of MURR1. J Biol Chem 280:22222-32 (2005) doi:10.1074/jbc.M501928200
Mao X et al. COMMD1 (copper metabolism MURR1 domain-containing protein 1) regulates Cullin RING ligases by preventing CAND1 (Cullin-associated Nedd8-dissociated protein 1)  binding. J Biol Chem 286:32355-65 (2011) doi:10.1074/jbc.M111.278408
